L-methionine biosynthesis via de novo pathway in Haemophilus influenzae (strain ATCC 51907 / DSM 11121 / KW20 / Rd)

Class: Amino-acid biosynthesis

Member: 5,10-methylenetetrahydrofolate reductase, gene metF (HI_1444), UniProt P45208, EC 1.5.1.54
  (6R)-5,10-methylene-5,6,7,8-tetrahydrofolate + NADH + H(+) => (6S)-5-methyl-5,6,7,8-tetrahydrofolate + NAD(+) [RHEA:19821]
  Cofactors: FAD
  Function: Catalyzes the NADH-dependent reduction of 5,10-methylenetetrahydrofolate to 5-methyltetrahydrofolate. Is required to provide the methyl group necessary for methionine synthetase to convert homocysteine to methionine; the methyl group is given by 5-methyltetrahydrofolate.
  Evidence for the pathway: by similarity

Sub-pathway: L-homocysteine from L-cystathionine
Step 1 of 1: Cystathionine beta-lyase, gene metC (HI_0122), UniProt P44527, EC 4.4.1.13
  L,L-cystathionine + H2O = L-homocysteine + pyruvate + NH4(+) [RHEA:13965]
  an S-substituted L-cysteine + H2O = a thiol + pyruvate + NH4(+) [RHEA:18121]
  Cofactors: pyridoxal 5'-phosphate
  Location: Cytoplasm
  Function: Catalyzes the cleavage of cystathionine to homocysteine, pyruvate and ammonia during methionine biosynthesis.
  Evidence for the pathway: by similarity

Sub-pathway: L-homoserine from L-aspartate
Step 1 of 3: Bifunctional aspartokinase/homoserine dehydrogenase, gene thrA (HI_0089), UniProt P44505, EC 2.7.2.4, 1.1.1.3
  L-aspartate 4-semialdehyde + NADPH + H(+) => L-homoserine + NADP(+) [RHEA:15761]
  L-aspartate 4-semialdehyde + NADH + H(+) => L-homoserine + NAD(+) [RHEA:15757]
  L-aspartate + ATP => 4-phospho-L-aspartate + ADP [RHEA:23776]
  Cofactors: a metal cation
  Evidence for the pathway: by similarity
Step 2 of 3: Aspartate-semialdehyde dehydrogenase, gene asd (HI_0646), UniProt P44801, EC 1.2.1.11
  L-aspartate 4-semialdehyde + phosphate + NADP(+) = 4-phospho-L-aspartate + NADPH + H(+) [RHEA:24284] PMID:12071715, PMID:15272161
  Function: Catalyzes the NADPH-dependent formation of L-aspartate-semialdehyde (L-ASA) by the reductive dephosphorylation of L-aspartyl-4-phosphate.
  Evidence for the pathway: by sequence model
Step 3 of 3: Bifunctional aspartokinase/homoserine dehydrogenase, gene thrA (HI_0089), UniProt P44505, EC 2.7.2.4, 1.1.1.3
  L-aspartate 4-semialdehyde + NADPH + H(+) => L-homoserine + NADP(+) [RHEA:15761]
  L-aspartate 4-semialdehyde + NADH + H(+) => L-homoserine + NAD(+) [RHEA:15757]
  L-aspartate + ATP => 4-phospho-L-aspartate + ADP [RHEA:23776]
  Cofactors: a metal cation
  Function: Bifunctional aspartate kinase and homoserine dehydrogenase that catalyzes the first and the third steps toward the synthesis of lysine, methionine and threonine from aspartate.
  Evidence for the pathway: by similarity

Sub-pathway: L-methionine from L-homocysteine (MetE route)
Step 1 of 1: 5-methyltetrahydropteroyltriglutamate--homocysteine methyltransferase, gene metE (HI_1702), UniProt P45331, EC 2.1.1.14
  5-methyltetrahydropteroyltri-L-glutamate + L-homocysteine = tetrahydropteroyltri-L-glutamate + L-methionine [RHEA:21196]
  Cofactors: Zn(2+)
  Evidence for the pathway: by sequence model

Sub-pathway: O-acetyl-L-homoserine from L-homoserine
Step 1 of 1: Homoserine O-acetyltransferase, gene metXA (HI_1263), UniProt P45131, EC 2.3.1.31
  L-homoserine + acetyl-CoA = O-acetyl-L-homoserine + CoA [RHEA:13701] PMID:10913262, PMID:28581482
  Location: Cytoplasm
  Evidence for the pathway: by sequence model
